A compound

Properties
  Formula: C10H22O
  Exact mass: 158.1671
  Mol weight: 158.28

Classification
  Lipids > FA  Fatty acyls > FA05 Fatty alcohols
  Pesticides > Pesticides > Plant growth regulators > Others

Name of this compound: 1-Decanol
KEGG compound C01633
Also called: n-Decanol; Decyl alcohol

Cross-references
  CAS: 112-30-1
  PubChem: 4783
  ChEBI: 28903
  LIPIDMAPS: LMFA05000062
  KNApSAcK: C00030100
  PDB-CCD: DE1[PDBj]
  J-GLOBAL: J2.887H
